Antineoplastic Agents, Immunological
Homo sapiens, Comparative Toxicogenomics Database, MeSH D000074322

Antineoplastic Agents, Immunological results in increased expression of protein modified form:
- CD247, MAPK8, MAPK9, RELA (PMID 35304238)

Antineoplastic Agents, Immunological results in increased expression of protein:
- CD3E, CD69, IL2RA (PMID 35304238)

Antineoplastic Agents, Immunological results in increased expression of mRNA:
- IFNG, IL2, TNF (PMID 35304238)

Antineoplastic Agents, Immunological results in increased secretion of protein:
- IFNG, IL2, TNF (PMID 35304238)

Antineoplastic Agents, Immunological binds to protein:
- CD3E, GPC3 (PMID 35304238)

Interactions in context:
- Antineoplastic Agents, Immunological inhibits the reaction [[Deferoxamine co-treated with tert-Butylhydroperoxide] results in increased expression of APAF1 mRNA] (PMID 35690295)
- Antineoplastic Agents, Immunological inhibits the reaction [[Deferoxamine co-treated with tert-Butylhydroperoxide] results in increased expression of BAX mRNA] (PMID 35690295)
- [Antineoplastic Agents, Immunological results in decreased susceptibility to Antineoplastic Agents, Immunological] which results in increased expression of BGN mRNA alternative form (PMID 35234341)
- BGN mRNA alternative form results in decreased susceptibility to Antineoplastic Agents, Immunological (PMID 35234341)
- erastin inhibits the reaction [[Antineoplastic Agents, Immunological results in decreased susceptibility to Antineoplastic Agents, Immunological] which results in increased expression of BGN mRNA alternative form] (PMID 35234341)
- Antineoplastic Agents, Immunological inhibits the reaction [[Deferoxamine co-treated with tert-Butylhydroperoxide] results in increased expression of CASP3 mRNA] (PMID 35690295)
- Antineoplastic Agents, Immunological inhibits the reaction [[Deferoxamine co-treated with tert-Butylhydroperoxide] results in increased expression of CASP8 mRNA] (PMID 35690295)
- [Antineoplastic Agents, Immunological results in decreased susceptibility to Antineoplastic Agents, Immunological] which results in increased expression of CD44 mRNA alternative form (PMID 35234341)
- CIP2A protein results in decreased susceptibility to Antineoplastic Agents, Immunological (PMID 24493623)
- CIP2A protein results in decreased susceptibility to [Antineoplastic Agents, Immunological co-treated with temsirolimus] (PMID 24493623)
- Antineoplastic Agents, Immunological inhibits the reaction [[Deferoxamine co-treated with tert-Butylhydroperoxide] results in increased expression of EXO1 mRNA] (PMID 35690295)
- Antineoplastic Agents, Immunological inhibits the reaction [[Deferoxamine co-treated with tert-Butylhydroperoxide] results in increased expression of HSPA6 mRNA] (PMID 35690295)
- [Antineoplastic Agents, Immunological results in decreased susceptibility to Antineoplastic Agents, Immunological] which results in decreased expression of IFT25 mRNA alternative form (PMID 35234341)
- [Antineoplastic Agents, Immunological results in decreased susceptibility to Antineoplastic Agents, Immunological] which results in increased expression of IRF3 mRNA alternative form (PMID 35234341)
- Antineoplastic Agents, Immunological inhibits the reaction [[Deferoxamine co-treated with tert-Butylhydroperoxide] results in increased expression of MLH1 mRNA] (PMID 35690295)
- Antineoplastic Agents, Immunological inhibits the reaction [[Deferoxamine co-treated with tert-Butylhydroperoxide] results in increased expression of MMP9 mRNA] (PMID 35690295)
- [Antineoplastic Agents, Immunological results in decreased susceptibility to Antineoplastic Agents, Immunological] which results in decreased expression of MRAP2 mRNA alternative form (PMID 35234341)
- [Antineoplastic Agents, Immunological results in decreased susceptibility to Antineoplastic Agents, Immunological] which results in decreased expression of NPTN mRNA alternative form (PMID 35234341)
- [Antineoplastic Agents, Immunological results in decreased susceptibility to Antineoplastic Agents, Immunological] which results in decreased expression of PPID mRNA alternative form (PMID 35234341)
- [Antineoplastic Agents, Immunological results in decreased susceptibility to Antineoplastic Agents, Immunological] which results in decreased expression of RFC3 mRNA alternative form (PMID 35234341)
- Antineoplastic Agents, Immunological inhibits the reaction [[Deferoxamine co-treated with tert-Butylhydroperoxide] results in increased expression of SOD1 mRNA] (PMID 35690295)
- Antineoplastic Agents, Immunological inhibits the reaction [[Deferoxamine co-treated with tert-Butylhydroperoxide] results in increased expression of TNFSF10 mRNA] (PMID 35690295)
- Antineoplastic Agents, Immunological inhibits the reaction [[Deferoxamine co-treated with tert-Butylhydroperoxide] results in increased expression of TP53 mRNA] (PMID 35690295)
- [Antineoplastic Agents, Immunological results in decreased susceptibility to Antineoplastic Agents, Immunological] which results in increased expression of UMPS mRNA alternative form (PMID 35234341)
- [Antineoplastic Agents, Immunological results in decreased susceptibility to Antineoplastic Agents, Immunological] which results in increased expression of UPF1 mRNA alternative form (PMID 35234341)

Effects on cell and tissue processes:
- Antineoplastic Agents, Immunological results in increased chromatin remodeling, in T-Lymphocytes (PMID 35304238)
- [Antineoplastic Agents, Immunological results in decreased susceptibility to Antineoplastic Agents, Immunological] promotes the reaction [erastin results in increased negative regulation of cell population proliferation], in Mammary Glands, Human, Cell Line, Tumor (PMID 35234341)
- Antineoplastic Agents, Immunological results in increased negative regulation of cell population proliferation, in Colon, Cell Line, Tumor (PMID 24493623)
- Antineoplastic Agents, Immunological results in increased negative regulation of cell population proliferation, in Mammary Glands, Human, Cell Line, Tumor (PMID 35234341)
- CIP2A protein inhibits the reaction [Antineoplastic Agents, Immunological results in increased negative regulation of cell population proliferation], in Colon, Cell Line, Tumor (PMID 24493623)
- temsirolimus promotes the reaction [Antineoplastic Agents, Immunological results in increased negative regulation of cell population proliferation], in Colon, Cell Line, Tumor (PMID 24493623)
- [[[BGN mRNA alternative form binds to OTUB1 protein] which binds to and results in decreased ubiquitination of and results in increased stability of SLC7A11 protein] which results in increased negative regulation of ferroptosis] which results in decreased susceptibility to Antineoplastic Agents, Immunological, in Mammary Glands, Human, Cell Line, Tumor (PMID 35234341)
- Antineoplastic Agents, Immunological inhibits the reaction [[Deferoxamine co-treated with tert-Butylhydroperoxide] results in increased positive regulation of apoptotic process], in Retinal Pigment Epithelium, Cell Line (PMID 35690295)
- Antineoplastic Agents, Immunological inhibits the reaction [NRG1 protein inhibits the reaction [Doxorubicin results in increased positive regulation of cell death]], in Myocytes, Cardiac, Cells, Cultured (PMID 29305325)
- [Antineoplastic Agents, Immunological results in decreased susceptibility to Antineoplastic Agents, Immunological] which results in increased positive regulation of cell population proliferation, in Mammary Glands, Human, Cell Line, Tumor (PMID 35234341)
- BGN mRNA alternative form inhibits the reaction [erastin inhibits the reaction [[Antineoplastic Agents, Immunological results in decreased susceptibility to Antineoplastic Agents, Immunological] which results in increased positive regulation of cell population proliferation]], in Mammary Glands, Human, Cell Line, Tumor (PMID 35234341)
- BGN mRNA alternative form promotes the reaction [[Antineoplastic Agents, Immunological results in decreased susceptibility to Antineoplastic Agents, Immunological] which results in increased positive regulation of cell population proliferation], in Mammary Glands, Human, Cell Line, Tumor (PMID 35234341)
- erastin inhibits the reaction [[Antineoplastic Agents, Immunological results in decreased susceptibility to Antineoplastic Agents, Immunological] which results in increased positive regulation of cell population proliferation], in Mammary Glands, Human, Cell Line, Tumor (PMID 35234341)
- ferrostatin-1 promotes the reaction [BGN mRNA alternative form promotes the reaction [[Antineoplastic Agents, Immunological results in decreased susceptibility to Antineoplastic Agents, Immunological] which results in increased positive regulation of cell population proliferation]], in Mammary Glands, Human, Cell Line, Tumor (PMID 35234341)
- liproxstatin-1 promotes the reaction [BGN mRNA alternative form promotes the reaction [[Antineoplastic Agents, Immunological results in decreased susceptibility to Antineoplastic Agents, Immunological] which results in increased positive regulation of cell population proliferation]], in Mammary Glands, Human, Cell Line, Tumor (PMID 35234341)
- Antineoplastic Agents, Immunological results in increased positive regulation of cytolysis, in Liver, Cell Line, Tumor (PMID 35304238)
- Antineoplastic Agents, Immunological results in increased positive regulation of MHC class II biosynthetic process, in CD8-Positive T-Lymphocytes (PMID 35304238)
- Antineoplastic Agents, Immunological results in increased positive regulation of MHC class II biosynthetic process, in CD4-Positive T-Lymphocytes (PMID 35304238)
- Antineoplastic Agents, Immunological results in increased positive regulation of p38MAPK cascade, in Leukocytes, Mononuclear (PMID 35304238)
- Antineoplastic Agents, Immunological results in increased positive regulation of T cell activation, in CD8-Positive T-Lymphocytes (PMID 35304238)
- Antineoplastic Agents, Immunological results in increased positive regulation of T cell activation, in CD4-Positive T-Lymphocytes (PMID 35304238)
- Antineoplastic Agents, Immunological results in decreased response to antineoplastic agent, in Leukocytes, Mononuclear (PMID 35304238)
- [Antineoplastic Agents, Immunological results in decreased response to antineoplastic agent] which results in decreased susceptibility to Antineoplastic Agents, Immunological, in Leukocytes, Mononuclear (PMID 35304238)
- [temsirolimus results in increased response to antineoplastic agent] which results in increased susceptibility to Antineoplastic Agents, Immunological, in Colon, Cell Line, Tumor (PMID 24493623)
